Phenylpropanoid metabolism in Arabidopsis thaliana (Mouse-ear cress)

Class: Phenylpropanoid metabolism

Member: Monolignol oxidoreductase AtBBE-like 13, gene At1g30760, UniProt Q93ZA3, EC 1.1.99.-
  (E)-4-coumaroyl alcohol + A => (E)-4-coumaraldehyde + AH2 [RHEA:76451] PMID:26037923
  (E)-coniferol + A => (E)-coniferaldehyde + AH2 [RHEA:76455] PMID:26037923
  (E)-sinapyl alcohol + A => (E)-sinapaldehyde + AH2 [RHEA:76459] PMID:26037923
  Cofactors: FAD
  Location: Secreted, cell wall
Member: Xanthotoxin 5-hydroxylase CYP82C4, gene CYP82C4 (At4g31940), UniProt Q9SZ46, EC 1.14.14.-, 1.14.14.164
  fraxetin + reduced [NADPH--hemoprotein reductase] + O2 => sideretin (reduced form) + oxidized [NADPH--hemoprotein reductase] + H2O + H(+) [RHEA:57844] PMID:29581584
  xanthotoxin + reduced [NADPH--hemoprotein reductase] + O2 = 5-hydroxyxanthotoxin + oxidized [NADPH--hemoprotein reductase] + H2O + 2 H(+) [RHEA:58064] PMID:18291319
  Cofactors: heme
  Location: Membrane; Single-pass membrane protein
  Evidence for the pathway: experimental (PMID:29581584)
Member: Feruloyl CoA ortho-hydroxylase 1, gene F6'H1 (At3g13610), UniProt Q9LHN8, EC 1.14.11.61
  (E)-feruloyl-CoA + 2-oxoglutarate + O2 = (E)-6-hydroxyferuloyl-CoA + succinate + CO2 [RHEA:57856] PMID:18547395
  (E)-6-hydroxyferuloyl-CoA => scopoletin + CoA [RHEA:57860] PMID:18547395, PMID:29581584
  Cofactors: L-ascorbate, Fe(2+)
  Evidence for the pathway: experimental (PMID:29581584)
Member: Scopoletin 8-hydroxylase, gene S8H (At3g12900), UniProt Q9LE86, EC 1.14.11.60
  scopoletin + 2-oxoglutarate + O2 => fraxetin + succinate + CO2 [RHEA:57848] PMID:29581584
  Cofactors: L-ascorbate, Fe(2+)
  Evidence for the pathway: experimental (PMID:29581584)
